MNXR202945: 3-aminoavenalumate diazotase

Reaction: nitrite + (E)-3-aminocoumarate + H(+) + ATP = diphosphate + (E)-3-diazocoumarate + AMP + H2O
Mass and charge balanced.
EC numbers: 6.7.1.2 (3-aminoavenalumate diazotase)

The same reaction in each source database:
- Rhea 79003: (E)-3-aminocoumarate + nitrite + ATP + H(+) = (E)-3-diazocoumarate + AMP + diphosphate + H2O
